A biochemical reaction

Equation
S-Adenosyl-L-methionine + 6-Carboxymethyl-5-methyl-4-hydroxypyridin-2-ol <=> S-Adenosyl-L-homocysteine + 6-Carboxymethyl-3,5-dimethyl-4-hydroxypyridin-2-ol

Compounds
* S-Adenosyl-L-methionine (C00019, C15H22N6O5S)
* S-Adenosyl-L-homocysteine (C00021, C14H20N6O5S)
* 6-Carboxymethyl-5-methyl-4-hydroxypyridin-2-ol (C23037, C8H9NO4)
* 6-Carboxymethyl-3,5-dimethyl-4-hydroxypyridin-2-ol (C23038)

The reaction described above: S-adenosyl-L-methionine:6-carboxymethyl-5-methyl-4-hydroxypyridin-2-ol 3-C-methyltransferase
KEGG reaction R13499

Enzymes
* 6-carboxymethyl-5-methyl-4-hydroxypyridin-2-ol 3-C-methyltransferase (EC 2.1.1.400)
